Ortholog: ATP-dependent RNA helicase DDX35
KEGG ortholog K13117
Symbol: DHX35
EC: 5.6.2.6

## Functional classification
- KEGG Orthology (KO) > Brite Hierarchies > Protein families: genetic information processing > Spliceosome
- Enzymes > 5. Isomerases > 5.6  Isomerases altering macromolecular conformation > 5.6.2  Enzymes altering nucleic acid conformation > 5.6.2.6  RNA 3'-5' helicase
- Spliceosome > Complex C > Other components > Complex C specific factors

## Genes in model organisms
- Homo sapiens (human): DHX35
- Mus musculus (house mouse): Dhx35
- Drosophila melanogaster (fruit fly): CG3225
- Caenorhabditis elegans (nematode): ddx-35
- Arabidopsis thaliana (thale cress): AT4G18465
- Rattus norvegicus (rat): Dhx35
- Danio rerio (zebrafish): dhx35
- Schizosaccharomyces pombe (fission yeast): gih35
- Oryza sativa japonica (Japanese rice): 4325567

## Cross-references
- GO: 0034458

## References
- Xu J et al. Identification of a novel human DDX40gene, a new member of the DEAH-box protein family. J Hum Genet 47:681-3 (2002) doi:10.1007/s100380200104
